AGN 195183
organism not stated, Comparative Toxicogenomics Database, MeSH C492393

Interactions in context:
- AGN 195183 binds to and results in increased activity of RARA protein (PMID 17318068)
